Curated chemical-gene interactions, Comparative Toxicogenomics Database (part 4 of 5)
Organism: Mus musculus

- the compound inhibits the reaction [[Paraquat co-treated with Maneb] results in decreased expression of TH protein] (PMID 20964710)
- the compound inhibits the reaction [3,4,5,3',4'-pentachlorobiphenyl results in decreased expression of TJP1 mRNA] (PMID 37598416)
- the compound inhibits the reaction [3,4,5,3',4'-pentachlorobiphenyl results in decreased expression of TJP1 protein] (PMID 37598416)
- the compound inhibits the reaction [1-Methyl-4-phenyl-1,2,3,6-tetrahydropyridine results in increased expression of TLR4 protein] (PMID 34808223)
- Gonadal Steroid Hormones affects the reaction [the compound affects the expression of TNF protein] (PMID 16373423)
- the compound inhibits the reaction [1-Methyl-4-phenyl-1,2,3,6-tetrahydropyridine results in increased expression of TNF protein] (PMID 34808223)
- the compound inhibits the reaction [3,4,5,3',4'-pentachlorobiphenyl results in increased expression of TNF mRNA] (PMID 37598416)
- the compound inhibits the reaction [3,4,5,3',4'-pentachlorobiphenyl results in increased expression of TNF protein] (PMID 37598416)
- the compound inhibits the reaction [Cadmium Chloride results in increased expression of TNF mRNA] (PMID 35844137)
- the compound inhibits the reaction [Cadmium Chloride results in increased expression of TNF protein] (PMID 35844137)
- the compound inhibits the reaction [Cadmium results in increased expression of TNF protein] (PMID 38944328)
- the compound inhibits the reaction [Cadmium results in increased secretion of TNF protein] (PMID 38944328)
- the compound inhibits the reaction [Dextran Sulfate results in increased expression of TNF mRNA] (PMID 36265525)
- the compound inhibits the reaction [Dextran Sulfate results in increased expression of TNF protein] (PMID 36265525)
- the compound inhibits the reaction [[Galactosamine co-treated with Lipopolysaccharides] results in increased expression of TNF protein] (PMID 17602819)
- the compound inhibits the reaction [[Maneb co-treated with Paraquat] results in increased expression of TNF mRNA] (PMID 23963992)
- the compound inhibits the reaction [nickel chloride results in increased expression of TNF mRNA] (PMID 36421005)
- the compound inhibits the reaction [nickel chloride results in increased expression of TNF protein] (PMID 36421005)
- the compound inhibits the reaction [Paraquat results in increased secretion of TNF protein] (PMID 37028639)
- the compound inhibits the reaction [sodium arsenite results in increased expression of TNF protein] (PMID 29763682, 39096306)
- TXNRD3 gene mutant form inhibits the reaction [the compound inhibits the reaction [nickel chloride results in increased expression of TNF mRNA]] (PMID 36421005)
- the compound inhibits the reaction [[Maneb co-treated with Paraquat] results in increased expression of TNFAIP3 mRNA] (PMID 23963992)
- TNFRSF1B protein results in increased susceptibility to the compound (PMID 21342247)
- the compound inhibits the reaction [[Particulate Matter co-treated with Dietary Fats] results in increased acetylation of TP53 protein] (PMID 37994397)
- the compound inhibits the reaction [Particulate Matter results in increased acetylation of TP53 protein] (PMID 37994397)
- the compound inhibits the reaction [sodium arsenite results in increased expression of and results in increased phosphorylation of TP53 protein] (PMID 39096306)
- the compound inhibits the reaction [Glyphosate results in decreased expression of TPO mRNA] (PMID 33159990)
- the compound inhibits the reaction [Cadmium Chloride results in increased expression of TRADD protein] (PMID 35844137)
- the compound inhibits the reaction [sodium arsenite results in increased expression of TRADD protein] (PMID 29763682)
- the compound inhibits the reaction [Glyphosate results in increased expression of TRH protein] (PMID 33159990)
- the compound inhibits the reaction [Glyphosate results in increased expression of TRHR mRNA] (PMID 33159990)
- the compound inhibits the reaction [bisphenol A results in increased expression of TRP53 mRNA] (PMID 36633214)
- the compound inhibits the reaction [bisphenol A results in increased expression of TRP53 protein] (PMID 36633214)
- the compound inhibits the reaction [[Maneb co-treated with Paraquat] results in increased expression of TRP53 mRNA] (PMID 23963992)
- the compound inhibits the reaction [nickel chloride results in increased expression of TRP53 mRNA] (PMID 36421005)
- the compound inhibits the reaction [nickel chloride results in increased expression of TRP53 protein] (PMID 36421005)
- the compound inhibits the reaction [[Paraquat co-treated with Maneb] results in decreased expression of TRP53 protein] (PMID 20964710)
- the compound inhibits the reaction [[Paraquat co-treated with Maneb] results in increased activity of TRP53 protein modified form] (PMID 20964710)
- the compound inhibits the reaction [[sodium chromate(VI) results in increased abundance of chromium hexavalent ion] which results in increased phosphorylation of TRP53 protein] (PMID 35643323)
- TXNRD3 gene mutant form inhibits the reaction [the compound inhibits the reaction [nickel chloride results in increased expression of TRP53 mRNA]] (PMID 36421005)
- TXNRD3 gene mutant form inhibits the reaction [the compound inhibits the reaction [nickel chloride results in increased expression of TRP53 protein]] (PMID 36421005)
- the compound inhibits the reaction [[Ovalbumin co-treated with Ozone] results in increased expression of TRPV1 protein] (PMID 34146326)
- the compound inhibits the reaction [Glyphosate results in decreased expression of TSHB protein] (PMID 33159990)
- the compound inhibits the reaction [Glyphosate results in decreased expression of TSHR mRNA] (PMID 33159990)
- the compound inhibits the reaction [diisodecyl phthalate promotes the reaction [Fluorescein-5-isothiocyanate results in increased expression of TSLP protein]] (PMID 27871981)
- the compound inhibits the reaction [[Maneb co-treated with Paraquat] results in decreased expression of TUBB5 mRNA] (PMID 23963992)
- the compound inhibits the reaction [sodium arsenite results in increased expression of TWIST1 protein] (PMID 39096306)
- Nickel inhibits the reaction [the compound results in decreased expression of TXN1 mRNA] (PMID 36504304)
- Nickel inhibits the reaction [the compound results in decreased expression of TXNIP mRNA] (PMID 36504304)
- TXNRD3 gene mutant form inhibits the reaction [the compound results in decreased susceptibility to nickel chloride] (PMID 36421005)
- TXNRD3 gene mutant form results in decreased susceptibility to the compound (PMID 36421005)
- the compound inhibits the reaction [[Maneb co-treated with Paraquat] results in decreased expression of UBB mRNA] (PMID 23963992)
- the compound inhibits the reaction [bisphenol A results in decreased expression of UNG mRNA] (PMID 36633214)
- the compound inhibits the reaction [bisphenol A results in decreased expression of UQCRC2 protein] (PMID 36549428)
- the compound inhibits the reaction [[Maneb co-treated with Paraquat] results in decreased expression of VAMP5 mRNA] (PMID 23963992)
- the compound inhibits the reaction [sodium arsenite results in increased expression of VIM protein] (PMID 39096306)
- the compound inhibits the reaction [[Maneb co-treated with Paraquat] results in decreased expression of VPS45 mRNA] (PMID 23963992)
- the compound inhibits the reaction [Atrazine affects the splicing of XBP1] (PMID 25259610)
- the compound inhibits the reaction [bisphenol A results in increased expression of XBP1 protein] (PMID 38538260)
- the compound promotes the reaction [bisphenol A results in increased expression of XRCC1 mRNA] (PMID 36633214)
- the compound inhibits the reaction [bisphenol A results in decreased expression of XRCC4 mRNA] (PMID 36633214)
- the compound promotes the reaction [bisphenol A results in increased expression of XRCC6 mRNA] (PMID 36633214)
- the compound inhibits the reaction [Ethanol results in increased expression of YY1 mRNA] (PMID 28095641)
- the compound inhibits the reaction [Ethanol results in increased expression of YY1 protein] (PMID 28095641)
- the compound inhibits the reaction [bisphenol A results in increased cleavage of ZP2 protein] (PMID 28178360)
- the compound inhibits the reaction [Ethinyl Estradiol results in increased cleavage of ZP2 protein] (PMID 31931096)

Effects on cell and tissue processes:
- the compound results in decreased abscission, in Colon (PMID 36265525)
- the compound inhibits the reaction [fenoxaprop ethyl results in decreased actin filament organization], in Oocytes (PMID 31265864)
- the compound inhibits the reaction [[Particulate Matter co-treated with Dietary Fats] results in decreased antioxidant activity], in Testis, Spermatozoa (PMID 37994397)
- the compound inhibits the reaction [[Galactosamine co-treated with Lipopolysaccharides] results in increased apoptotic DNA fragmentation], in Liver (PMID 17602819)
- the compound inhibits the reaction [S-Nitroso-N-Acetylpenicillamine results in increased apoptotic DNA fragmentation], in Pineal Gland, Cells, Cultured (PMID 12220328)
- the compound inhibits the reaction [2,2',4,4'-tetrabromodiphenyl ether results in increased apoptotic process], in Cerebellum, Granulosa Cells, Cells, Cultured (PMID 25797475)
- the compound inhibits the reaction [[bisphenol A results in increased apoptotic process] which results in increased chromatin remodeling], in Colon (PMID 36549428)
- the compound inhibits the reaction [Dibutyl Phthalate results in increased apoptotic process], in Spermatocytes, Cell Line, Transformed (PMID 30910607)
- the compound inhibits the reaction [domoic acid results in increased apoptotic process], in Cells, Cultured, Cerebellum, Neurons (PMID 17804861)
- the compound inhibits the reaction [Ethinyl Estradiol results in increased apoptotic process], in Oocytes (PMID 31931096)
- the compound inhibits the reaction [[Galactosamine co-treated with Lipopolysaccharides] results in increased apoptotic process], in Liver (PMID 17602819)
- the compound inhibits the reaction [manganese chloride results in increased apoptotic process], in Corpus Striatum (PMID 24969583, 25288107)
- the compound inhibits the reaction [manganese chloride results in increased apoptotic process], in Substantia Nigra (PMID 24969583)
- the compound inhibits the reaction [Radon results in increased apoptotic process], in Lung (PMID 33107683)
- the compound inhibits the reaction [S-Nitroso-N-Acetylpenicillamine results in increased apoptotic process], in Pineal Gland, Cells, Cultured (PMID 12220328)
- the compound inhibits the reaction [S-Nitroso-N-Acetylpenicillamine results in increased apoptotic process], in Myoblasts, Cell Line (PMID 21138475)
- the compound inhibits the reaction [[sodium chromate(VI) results in increased abundance of chromium hexavalent ion] which results in increased apoptotic process], in Spermatogonia, Cell Line (PMID 35643323)
- the compound results in decreased apoptotic process, in Precursor Cells, B-Lymphoid (PMID 10933601)
- the compound results in decreased apoptotic process, in Bone Marrow, Precursor Cells, B-Lymphoid (PMID 10981821)
- the compound results in decreased apoptotic process, in Liver, Hepatocytes (PMID 17910606)
- the compound results in decreased apoptotic process, in Spleen, Cells, Cultured (PMID 19555448)
- the compound results in increased apoptotic process, in Liver, Cell Line, Tumor (PMID 14690559)
- the compound inhibits the reaction [Dibutyl Phthalate results in decreased ATP biosynthetic process], in Spermatocytes, Cell Line, Transformed (PMID 30910607)
- the compound inhibits the reaction [[Radon affects ATP metabolic process] which results in decreased abundance of Adenosine Triphosphate], in Lung (PMID 33107683)
- the compound inhibits the reaction [[[sodium chromate(VI) results in increased abundance of chromium hexavalent ion] which results in increased ATP metabolic process] which results in decreased abundance of Adenosine Triphosphate], in Spermatogonia, Cell Line, Intracellular Space (PMID 35643323)
- the compound inhibits the reaction [bisphenol A affects attachment of spindle microtubules to kinetochore], in Oocytes (PMID 28178360)
- 2-(4-morpholinyl)-8-phenyl-4H-1-benzopyran-4-one inhibits the reaction [the compound inhibits the reaction [[[nickel chloride results in increased abundance of Nickel] which affects autophagosome assembly] which results in increased autophagosome]], in Neurons, Cell Line, Tumor (PMID 35568058)
- the compound inhibits the reaction [[[nickel chloride results in increased abundance of Nickel] which affects autophagosome assembly] which results in increased autophagosome], in Neurons, Cell Line, Tumor (PMID 35568058)
- the compound results in decreased autophagy, in Myoblasts, Cell Line (PMID 21138475)
- the compound inhibits the reaction [Ethanol results in increased bile acid biosynthetic process], in Liver (PMID 28095641)
- the compound inhibits the reaction [Ethanol results in increased bile acid biosynthetic process], in Hepatocytes, Cells, Cultured (PMID 28095641)
- the compound inhibits the reaction [bisphenol A results in decreased binding of sperm to zona pellucida], in Oocytes (PMID 28178360)
- the compound inhibits the reaction [Ethinyl Estradiol results in decreased binding of sperm to zona pellucida], in Oocytes (PMID 31931096)
- the compound inhibits the reaction [[Ethinyl Estradiol results in increased cleavage of ZP2 protein] which results in decreased binding of sperm to zona pellucida], in Oocytes (PMID 31931096)
- the compound inhibits the reaction [fenoxaprop ethyl results in decreased binding of sperm to zona pellucida], in Oocytes (PMID 31265864)
- the compound affects cell cycle, in Breast, Tumor Cells, Cultured (PMID 10738105)
- luzindole inhibits the reaction [the compound results in decreased cell death], in Hippocampus (PMID 19421166)
- the compound inhibits the reaction [Oxygen deficiency results in increased cell death], in Cerebral Cortex, Neurons, Cells, Cultured (PMID 31325559)
- the compound inhibits the reaction [Potassium Cyanide results in increased cell death], in Substantia Nigra, Neurons (PMID 12325406)
- the compound results in decreased cell death, in Hippocampus (PMID 19421166)
- the compound results in decreased cell death, in Dentate Gyrus (PMID 19421166)
- the compound results in increased cell death, in Breast, Tumor Cells, Cultured (PMID 10738105)
- the compound inhibits the reaction [[nickel chloride results in increased abundance of Nickel] which affects cell morphogenesis], in Brain, Neurons (PMID 35568058)
- the compound affects the reaction [Manganese affects cell population proliferation], in Neural Stem Cells, Cells, Cultured (PMID 38563506)
- the compound inhibits the reaction [2,2',4,4'-tetrabromodiphenyl ether results in decreased cell population proliferation], in Cerebellum, Granulosa Cells, Cells, Cultured (PMID 25797475)
- the compound inhibits the reaction [Cadmium results in decreased cell population proliferation], in Spermatocytes, Cell Line (PMID 38944328)
- the compound inhibits the reaction [Dexamethasone results in decreased cell population proliferation], in Hippocampus, Cell Line (PMID 18395440)
- the compound inhibits the reaction [[sodium chromate(VI) results in increased abundance of chromium hexavalent ion] which results in decreased cell population proliferation], in Spermatogonia (PMID 35643323)
- the compound results in decreased cell population proliferation, in Hippocampus, Cell Line (PMID 18395440)
- the compound results in decreased cell population proliferation, in Skin, Cell Line, Tumor (PMID 15009512)
- NR4A2 protein affects the reaction [the compound affects the reaction [Manganese affects cell population proliferation]], in Neural Stem Cells, Cells, Cultured (PMID 38563506)
- the compound affects the reaction [Manganese affects cellular metabolic process], in Neural Stem Cells, Cells, Cultured (PMID 38563506)
- the compound inhibits the reaction [bisphenol A results in decreased cellular metabolic process], in Colon, Cell Line, Transformed (PMID 36549428)
- the compound inhibits the reaction [Cadmium results in decreased cellular metabolic process], in Spermatocytes, Cell Line (PMID 38944328)
- the compound inhibits the reaction [[sodium chromate(VI) results in increased abundance of chromium hexavalent ion] which results in decreased cellular metabolic process], in Spermatogonia, Cell Line (PMID 35643323)
- the compound inhibits the reaction [Alloxan results in increased cellular response to hydrogen peroxide], in Erythrocytes (PMID 29077241)
- the compound inhibits the reaction [[Formaldehyde co-treated with diisononyl phthalate] promotes the reaction [OVAL protein results in increased cellular response to reactive oxygen species]], in Lung (PMID 29758289)
- the compound inhibits the reaction [Cisplatin results in decreased creatinine metabolic process], in Serum (PMID 35367536)
- the compound inhibits the reaction [[Cisplatin results in decreased creatinine metabolic process] which results in increased abundance of Creatinine], in Serum (PMID 35367536)
- the compound inhibits the reaction [sodium arsenite affects creatinine metabolic process], in Serum (PMID 29763682)
- the compound results in decreased dendritic cell migration, in Bone Marrow (PMID 36265525)
- the compound affects the reaction [Nickel affects the reaction [SELENOM protein affects detection of oxidative stress]], in Spleen (PMID 36504304)
- the compound affects the reaction [SELENOM protein affects detection of oxidative stress], in Spleen (PMID 36504304)
- the compound affects the reaction [[[SELENOM protein affects the susceptibility to Nickel] which affects detection of oxidative stress] which affects the abundance of Glutathione Disulfide], in Spleen (PMID 36504304)
- the compound inhibits the reaction [[3,4,5,3',4'-pentachlorobiphenyl results in increased detection of oxidative stress] which results in increased abundance of Malondialdehyde], in Colon (PMID 37598416)
- the compound inhibits the reaction [[bisphenol A results in increased detection of oxidative stress] which results in decreased activity of CAT protein], in Colon (PMID 36633214)
- the compound inhibits the reaction [[bisphenol A results in increased detection of oxidative stress] which results in decreased glutathione peroxidase activity], in Colon (PMID 36633214)
- the compound inhibits the reaction [[bisphenol A results in increased detection of oxidative stress] which results in decreased superoxide dismutase activity], in Colon (PMID 36633214)
- the compound inhibits the reaction [[bisphenol A results in increased detection of oxidative stress] which results in increased abundance of Malondialdehyde], in Colon (PMID 36633214)
- the compound inhibits the reaction [[Dibutyl Phthalate results in increased detection of oxidative stress] which results in increased abundance of Malondialdehyde], in Ovary (PMID 37277016)
- the compound inhibits the reaction [[Dibutyl Phthalate results in increased detection of oxidative stress] which results in increased abundance of Reactive Oxygen Species], in Ovary (PMID 37277016)
- the compound inhibits the reaction [[[nickel chloride results in increased abundance of Nickel] which affects detection of oxidative stress] which results in increased abundance of Malondialdehyde], in Neurons, Cell Line, Tumor (PMID 35568058)
- the compound inhibits the reaction [[[nickel chloride results in increased abundance of Nickel] which affects detection of oxidative stress] which results in increased abundance of Malondialdehyde], in Brain (PMID 35568058)
- the compound inhibits the reaction [[Nickel results in increased detection of oxidative stress] which results in decreased abundance of Glutathione], in Spleen (PMID 36504304)
- the compound inhibits the reaction [[Nickel results in increased detection of oxidative stress] which results in decreased abundance of Glutathione Disulfide], in Spleen (PMID 36504304)
- the compound results in decreased detection of oxidative stress, in Spleen (PMID 36504304)
- [the compound results in decreased detection of oxidative stress] which results in increased abundance of Glutathione, in Spleen (PMID 36504304)
- Nickel affects the reaction [the compound affects the reaction [SELENOM protein affects detection of oxidative stress]], in Spleen (PMID 36504304)
- the compound inhibits the reaction [sodium arsenite results in decreased DN3 thymocyte differentiation], in Thymus Gland, Thymocytes, Cells, Cultured (PMID 39096306)
- the compound inhibits the reaction [sodium arsenite results in decreased DN4 thymocyte differentiation], in Thymus Gland, Thymocytes, Cells, Cultured (PMID 39096306)
- the compound inhibits the reaction [[bisphenol A results in increased DNA catabolic process, endonucleolytic] which results in increased abundance of 8-Hydroxy-2'-Deoxyguanosine], in Colon (PMID 36633214)
- the compound inhibits the reaction [[bisphenol A results in increased DNA catabolic process, endonucleolytic] which results in increased expression of H2AX protein], in Colon (PMID 36633214)
- the compound inhibits the reaction [manganese chloride results in decreased dopamine biosynthetic process], in Corpus Striatum (PMID 24969583)
- the compound inhibits the reaction [manganese chloride results in decreased dopamine biosynthetic process], in Substantia Nigra (PMID 24969583)
- the compound inhibits the reaction [bisphenol A results in decreased fertilization], in Oocytes (PMID 28178360)
- the compound inhibits the reaction [Ethinyl Estradiol results in decreased fertilization], in Oocytes (PMID 31931096)
- the compound affects the reaction [[Manganese affects mitotic cell cycle process] which affects G0 to G1 transition], in Neural Stem Cells, Cells, Cultured (PMID 38563506)
- NR4A2 protein affects the reaction [the compound affects the reaction [[Manganese affects mitotic cell cycle process] which affects G0 to G1 transition]], in Neural Stem Cells, Cells, Cultured (PMID 38563506)
- the compound inhibits the reaction [[[sodium chromate(VI) results in increased abundance of chromium hexavalent ion] which affects mitotic cell cycle process] which results in increased G2/M transition of mitotic cell cycle], in Spermatogonia (PMID 35643323)
- the compound inhibits the reaction [Alloxan results in decreased glucose homeostasis], in Blood (PMID 29077241)
- the compound inhibits the reaction [[Alloxan results in decreased glucose homeostasis] which results in increased abundance of Blood Glucose], in Blood (PMID 29077241)
- the compound inhibits the reaction [Arsenic Trioxide results in decreased glutathione biosynthetic process], in Lung (PMID 28803342)
- the compound inhibits the reaction [diisodecyl phthalate promotes the reaction [Fluorescein-5-isothiocyanate results in decreased glutathione biosynthetic process]], in Ear, Skin (PMID 27871981)
- the compound inhibits the reaction [manganese chloride results in decreased glutathione biosynthetic process], in Corpus Striatum (PMID 24969583, 25288107)
- the compound inhibits the reaction [manganese chloride results in decreased glutathione biosynthetic process], in Substantia Nigra (PMID 24969583)
- the compound inhibits the reaction [sodium arsenite results in decreased glutathione biosynthetic process], in Kidney (PMID 29763682)
- the compound inhibits the reaction [sodium arsenite results in decreased glutathione-disulfide reductase (NADPH) activity], in Thymus Gland, Thymocytes, Cells, Cultured (PMID 39096306)
- luzindole inhibits the reaction [the compound results in increased glutathione metabolic process], in 3T3-L1 Cells (PMID 23554006)
- the compound inhibits the reaction [nickel chloride results in increased glutathione metabolic process], in Heart (PMID 36421005)
- the compound inhibits the reaction [[nickel chloride results in increased glutathione metabolic process] which results in increased abundance of Glutathione Disulfide], in Heart (PMID 36421005)
- the compound inhibits the reaction [sodium arsenite affects glutathione metabolic process], in Thymus Gland, Thymocytes, Cells, Cultured (PMID 39096306)
- the compound results in increased glutathione metabolic process, in 3T3-L1 Cells (PMID 23554006)
- TXNRD3 gene mutant form inhibits the reaction [the compound inhibits the reaction [nickel chloride results in increased glutathione metabolic process]], in Heart (PMID 36421005)
- TXNRD3 gene mutant form inhibits the reaction [the compound inhibits the reaction [[nickel chloride results in increased glutathione metabolic process] which results in increased abundance of Glutathione Disulfide]], in Heart (PMID 36421005)
- the compound inhibits the reaction [3,4,5,3',4'-pentachlorobiphenyl results in decreased glutathione peroxidase activity], in Colon (PMID 37598416)
- the compound inhibits the reaction [bisphenol A results in decreased glutathione peroxidase activity], in Testis, Mitochondria (PMID 21840368)
- the compound inhibits the reaction [bisphenol A results in decreased glutathione peroxidase activity], in Colon (PMID 36633214)
- the compound inhibits the reaction [manganese chloride results in decreased glutathione peroxidase activity], in Substantia Nigra (PMID 24969583)
- the compound inhibits the reaction [manganese chloride results in decreased glutathione peroxidase activity], in Corpus Striatum (PMID 24969583)
- the compound inhibits the reaction [sodium arsenite results in decreased glutathione peroxidase activity], in Kidney (PMID 29763682)
- the compound inhibits the reaction [sodium arsenite results in decreased glutathione transferase activity], in Kidney (PMID 29763682)
- the compound inhibits the reaction [[Particulate Matter co-treated with Dietary Fats] results in increased histone H3K9 demethylase activity], in Testis, Spermatozoa (PMID 37994397)
- the compound inhibits the reaction [[sodium chromate(VI) results in increased abundance of chromium hexavalent ion] which results in increased histone H3-K9 trimethylation], in Spermatogonia, Cell Line (PMID 35643323)
- the compound inhibits the reaction [diisodecyl phthalate promotes the reaction [Fluorescein-5-isothiocyanate results in increased hypersensitivity]], in Ear, Skin (PMID 27871981)
- the compound inhibits the reaction [Radon results in increased inflammatory response], in Lung (PMID 33107683)

Compound: Melatonin (MeSH D008550)
